PRKACA: pathway-derived functional interactions
Reactome functional interaction network. Organism: Homo sapiens.

- PRKACA acts on [activation, catalysis, same complex, shared input] NOS3.
- PRKACA acts on [activation, catalysis] CREB1, CSF2RA, CSF2RB, GLI2, GLI3, IL3RA, JAK2.
- PRKACA acts on [activation, same complex] AURKA, HSP90AA1.
- PRKACA acts on [activation] ABCC8, BAD, BCL2L1, CAB39, GDNF, GFRA1, GNA11, GNA14, GNA15, GNAQ, GNB5, GNG2, HDAC8, ITPR1, ITPR2, ITPR3, KCNB1, KCNC2, KCNG2, KCNJ11, KCNS3, MAP2K6, NF2, NFATC1, NFATC2, PXN, RARA, RARG, RET, SDC1, SMG5, STK11, STRADA, STRADB, TBXA2R, YWHAZ.
- PRKACA acts on [catalysis, inhibition, same complex, shared input] PPP1R1B.
- PRKACA acts on [catalysis, same complex, shared input] NFKB1, RELA.
- PRKACA acts on [catalysis, same reaction] GSK3B.
- PRKACA acts on [catalysis] ABCA1, AQP2, GLI1, GSK3A, IL5, IL5RA, LIPE, MAPKAPK5, MLXIPL, PDC, PDE4B, PFKFB1, PHKA1, PHKA2, PHKB, PHKG1, PHKG2, PLIN1, PLN, RAB8A, RAP1GAP2, SUFU, TFAM, TNNI3.
- PRKACA acts on and is acted on by [activation, catalysis] CSF2, IL3.
- PRKACA acts on and is acted on by [activation] ERBB2, ERBB3, FN1, ITGA4, ITGB1, NRG1.
- PRKACA acts on and is inhibited (-) by [activation, inhibition] SMO.
- PRKACA inhibits (-) [inhibition] GPS2, HDAC3, NCOR1, NCOR2, TBL1X, TBL1XR1.
- PRKACA is acted on by [activation, same complex, shared input] AKAP1.
- PRKACA is acted on by [activation, shared input] KDR, VEGFA.
- PRKACA is acted on by [activation] ATP2B4, CAV1, NF1, NOS1, PTGDR, PTGIR, SDC2, SEPTIN2.
- PRKACA is acted on by [catalysis, same complex, shared input] PLK1.
- PRKACA is acted on by [catalysis] ADCY6, ADCY7, ADCY8, ADCY9.
- PRKACA is acted on by [expression control] FOS, STAT1.
- PRKACA is functionally linked, without direction, to [catalysis, inhibition] MECP2.
- PRKACA is functionally linked, without direction, to [same complex, same reaction] CSNK1D, CSNK1E.
- PRKACA is functionally linked, without direction, to [same complex, shared input] AHI1, AJUBA, AKAP10, AKAP5, B9D1, B9D2, BORA, C2CD3, CC2D2A, CEP164, CEP83, CEP89, FBF1, GAB1, HMMR, MARK4, MKS1, MZT1, MZT2A, MZT2B, NEDD1, NME7, NPHP1, NPHP4, NR3C1, NUMA1, PTPN11, RAB11A, RAB3IP, ROBO2, RPGRIP1L, SCLT1, TCTN1, TCTN2, TCTN3, TMEM216, TMEM67, TPX2, TTBK2, TUBG1, TUBG2, TUBGCP2, TUBGCP3, TUBGCP4, TUBGCP5, TUBGCP6.
- PRKACA is functionally linked, without direction, to [same complex] ACTR1A, AKAP9, ALMS1, CCP110, CDK1, CDK5RAP2, CEP131, CEP135, CEP152, CEP162, CEP192, CEP250, CEP290, CEP41, CEP43, CEP57, CEP63, CEP70, CEP72, CEP76, CEP78, CEP97, CETN2, CKAP5, CLASP1, CNTRL, CPAP, DCTN1, DCTN2, DCTN3, DYNC1H1, DYNC1I2, DYNLL1, HAUS1, HAUS2, HAUS3, HAUS4, HAUS5, HAUS6, HAUS7, HAUS8, IQCB1, IQGAP1, KIF24, MAPRE1, NDE1, NEK2, NINL, ODF2, OFD1, PAFAH1B1, PCM1, PCNT, PLK4, PPP2R1A, PRKACB, PRKAR1A, PRKAR1B, PRKAR2A, PRKAR2B, SDCCAG8, SFI1, SSNA1, TUBA1A, TUBA4A, TUBB, TUBB4A, TUBB4B, YWHAE, YWHAG.
- PRKACA is functionally linked, without direction, to [same reaction] AKT1, CALM3, CSNK1A1, CSNK1G1, CSNK1G2, CSNK1G3, MAPK14, RAPGEF3, RAPGEF4, RPS6KA5, TGFB1.